1,25(OH)2D3-VDR signaling protects the mucosal barrier
1,25-Dihydroxyvitamin D Protects Intestinal Epithelial Barrier by Regulating the Myosin Light Chain Kinase Signaling Pathway. Jie Du, et al. Inflamm Bowel Dis. ;21(11):2495-2506. PMC4646414, F8

1,25(OH)2D3-VDR signaling protects the mucosal barrier. In early stage of colitis development, 1,25(OH)2D3-VDR signaling preserves tight junction barrier by down-regulating long MLCK (this study). With colitis progress, 1,25(OH)2D3-VDR inhibits MLCK-independent epithelial cell apoptosis by down-regulating PUMA (see ). The mechanism of both regulatory pathways is the blockade of NF-κB activation. Conversely, TNF-α, via induction of miR-346, down-regulates epithelial VDR to attenuate its protective effects (see ).

Text mining of the figure suggests these Homo sapiens genes: MLC1, BBC3, MYLK, MYLK2, MYLK3, VDR, CYP27B1, NFKB1, MIR346, TNF
